Comparative Analysis of the Biosynthetic Gene Clusters and Pathways for Three Structurally Related Antitumor Antibiotics Bleomycin, Tallysomycin and Zorbamycin
PMC3064724
